Curated chemical-gene interactions, Comparative Toxicogenomics Database
Organism: Homo sapiens

The compound results in decreased expression of protein:
- BCL2, BCL2L2 (PMID 14660655)

The compound results in increased phosphorylation of protein:
- EGFR, MAPK14 (PMID 14660655)

The compound binds to protein:
- ALB (PMID 16109627)

The compound results in increased activity of protein:
- CASP3 (PMID 14660655)

The compound results in increased cleavage of protein:
- PARP1 (PMID 14660655)

Interactions in context:
- Acetylcysteine inhibits the reaction [the compound results in increased activity of CASP3 protein] (PMID 14660655)
- Glutathione inhibits the reaction [the compound results in increased activity of CASP3 protein] (PMID 14660655)
- Acetylcysteine inhibits the reaction [the compound results in increased phosphorylation of EGFR protein] (PMID 14660655)
- Glutathione inhibits the reaction [the compound results in increased phosphorylation of EGFR protein] (PMID 14660655)
- Acetylcysteine inhibits the reaction [the compound results in increased cleavage of PARP1 protein] (PMID 14660655)
- Glutathione inhibits the reaction [the compound results in increased cleavage of PARP1 protein] (PMID 14660655)

Compound: 2'-benzoyloxycinnamaldehyde (MeSH C484327)
